Curated chemical-gene interactions, Comparative Toxicogenomics Database
Organism: Mus musculus

The compound results in increased expression of mRNA:
- Ccl3, Il6, Tnf (PMID 20448206)

Interactions in context:
- anacetrapib inhibits the reaction [the compound results in increased expression of CCL3 mRNA] (PMID 20448206)
- anacetrapib inhibits the reaction [the compound results in increased expression of IL6 mRNA] (PMID 20448206)
- anacetrapib inhibits the reaction [the compound results in increased expression of TNF mRNA] (PMID 20448206)

Compound: Lipid A (MeSH D008050)
